A compound

Properties
Formula: C35H34MgN4O5
Exact mass: 614.2380
Mol weight: 614.97

Reactions
this compound + NADP+ <=> Protochlorophyllide + NADPH + H+ (R03845, EC 1.3.1.33)
Phytyl diphosphate + this compound <=> Bacteriopheophytin + Magnesium cation + Diphosphate (R04795)
Chlorophyll a + H2O <=> this compound + Phytol (R05618, EC 3.1.1.14)
Divinyl chlorophyllide a + NADPH + H+ <=> this compound + NADP+ (R06272, EC 1.3.1.75)
this compound + Oxidized ferredoxin + 2 ADP + 2 Orthophosphate <=> Protochlorophyllide + Reduced ferredoxin + 2 ATP + 2 H2O (R06282, EC 1.3.7.7)
this compound + Phytyl diphosphate <=> Chlorophyll a + Diphosphate (R06284, EC 2.5.1.62)
this compound + Oxygen + NADPH + H+ <=> 7(1)-Hydroxychlorophyllide a + H2O + NADP+ (R08203, EC 1.14.13.122)
this compound + 2 H+ <=> Pheophorbide a + Magnesium cation (R09033, EC 4.99.1.10)
this compound + 2 Reduced ferredoxin + ATP + H2O + 2 H+ <=> 3-Vinylbacteriochlorophyllide a + 2 Oxidized ferredoxin + ADP + Orthophosphate (R09053, EC 1.3.7.15)
this compound + H2O <=> 3-Hydroxyethylchlorophyllide a (R09059, EC 4.2.1.165)
this compound + H2O <=> 8-Ethyl-12-methyl-3-vinylbacteriochlorophyllide d + Methanol + CO2 (R09061, EC 3.1.1.100)
7(1)-Hydroxychlorophyllide a <=> this compound (R09066)
this compound + 2 Oxygen + 2 NADPH + 2 H+ <=> Chlorophyllide b + 3 H2O + 2 NADP+ (R10080, EC 1.14.13.122)

Pathways
Porphyrin metabolism (map00860)
Metabolic pathways (map01100)
Biosynthesis of secondary metabolites (map01110)

This compound is Chlorophyllide.
KEGG compound C02139
Also called: Chlorophyllide a

Cross-references
CAS: 14897-06-4 724691-52-5
PubChem: 5218
KNApSAcK: C00007316
